Pathway: fatty acid biosynthesis
Organism: Streptococcus pneumoniae (strain Hungary19A-6)

Class: Lipid metabolism

Member: Beta-ketoacyl-[acyl-carrier-protein] synthase III, gene fabH (SPH_0525), UniProt B1I9L1, EC 2.3.1.180
  malonyl-[ACP] + acetyl-CoA + H(+) = 3-oxobutanoyl-[ACP] + CO2 + CoA [RHEA:12080]
  Location: Cytoplasm
  Evidence for the pathway: by sequence model
